Organism: Homo sapiens

Regulation collected from pathway and interaction resources:
HIPK3 (Homeodomain-interacting protein kinase 3) acts on [this gene product] [HPRD, PhosphoPoint, SPIKE; PMID 15231748]
FOS (Protein c-Fos) regulates transcription of [this gene product] [ENCODE-proximal, HOCOMOCO, PAZAR, DoRothEA confidence C; PMID 20139302]

Intercellular roles and location: ecm, intracellular, ligand
SignaLink pathways: TGF

Target: MTMR4
Identifier: Q9NYA4
Protein name: Phosphatidylinositol-3,5-bisphosphate 3-phosphatase MTMR4